Organism: Homo sapiens

Regulation collected from pathway and interaction resources:
- E2F1 (Transcription factor E2F1) induces transcription of [this gene product] [TransmiR; PMID 20404092]
- E2F3 (Transcription factor E2F3) induces transcription of [this gene product] [TransmiR; PMID 20404092]
- EGR3 (Early growth response protein 3) induces transcription of [this gene product] [TransmiR; PMID 20156358]
- HDAC3 (Histone deacetylase 3) represses transcription of [this gene product] [TransmiR; PMID 27179445]
- MYC (Myc proto-oncogene protein) represses transcription of [this gene product] [TransmiR; PMID 18066065]
- SP1 (Transcription factor Sp1) induces transcription of [this gene product] [TransmiR; PMID 27179445]
- STAT5A (Signal transducer and activator of transcription 5A) represses transcription of [this gene product] [TransmiR; PMID 20008792]

Target: hsa-miR-195-3p
Identifier: MIMAT0004615